Organism: Homo sapiens
Source: HGNC, mainclass

Members (40):
ASH1L, ATAD2, ATAD2B, BAZ1A, BAZ1B, BAZ2A, BAZ2B, BPTF, BRD1, BRD10, BRD2, BRD3, BRD4, BRD7, BRD8, BRD9, BRDT, BRPF1, BRPF3, CECR2, CREBBP, EP300, KAT2A, KAT2B, KMT2A, PBRM1, SMARCA2, SMARCA4, SP100, SP110, SP140, SP140L, TAF1, TAF1L, TRIM24, TRIM28, TRIM33, TRIM66, ZMYND11, ZMYND8

Category: Bromodomain containing